Reaction catalysed:
- a beta-D-glucuronoside + H2O = D-glucuronate + an alcohol
Rhea reactions: a beta-D-glucuronoside + H2O = D-glucuronate + an alcohol (RHEA:17633)

Swiss-Prot proteins (23 in 17 organisms):
- Aspergillus niger (strain ATCC MYA-4892 / CBS 513.88 / FGSC A1513): An02g11890 (A2QEQ6)
- Bacteroides fragilis (strain ATCC 25285 / DSM 2151 / CCUG 4856 / JCM 11019 / LMG 10263 / NCTC 9343 / Onslow / VPI 2553 / EN-2): lacZ_4 (Q5LIC7)
- Canis lupus familiaris (Dog) (Canis familiaris): GUSB (O18835)
- Chlorocebus aethiops (Green monkey) (Cercopithecus aethiops): GUSB (O77695)
- Clostridium perfringens (strain 13 / Type A): bglR (Q8XP19)
- Escherichia coli (strain K12): uidA (P05804)
- Felis catus (Cat) (Felis silvestris catus): GUSB (O97524)
- Formosa agariphila (strain DSM 15362 / KCTC 12365 / LMG 23005 / KMM 3901 / M-2Alg 35-1): BN863_22040 (T2KNA8), BN863_22050 (T2KM09), BN863_22060 (T2KN75), BN863_21970 (T2KPJ7)
- Homo sapiens (Human): GUSB (P08236), KL (Q9UEF7)
- Macaca fascicularis (Crab-eating macaque) (Cynomolgus monkey): KL (Q8WP17)
- Mus musculus (Mouse): Gusb (P12265), Kl (O35082)
- Neurospora crassa (strain ATCC 24698 / 74-OR23-1A / CBS 708.71 / DSM 1257 / FGSC 987): NCU00937 (Q7SFB0)
- Paenibacillus borealis: PBOR_13360 (A0A089LCJ8)
- Pongo abelii (Sumatran orangutan) (Pongo pygmaeus abelii): GUSB (Q5R5N6)
- Rattus norvegicus (Rat): Gusb (P06760), Kl (Q9Z2Y9)
- Streptococcus agalactiae serotype V (strain ATCC BAA-611 / 2603 V/R): SAG0698 (Q8E0N2)
- Sus scrofa (Pig): GUSB (Q4FAT7)

This is EC 3.2.1.31, beta-glucuronidase.
Class: Hydrolases (EC 3.-.-.-) > Glycosylases (EC 3.2.-.-) > Glycosidases, i.e. enzymes hydrolyzing O- and S-glycosyl compounds (EC 3.2.1.-)
